Kcnd3 (MGI:MGI:1928743)
GO-CAM causal activity model. Organism: Mus musculus.

Annotated activities:
- Kcnd3 acts causally upstream of or within cardiac muscle cell action potential involved in contraction (occurs in cardiac muscle cell) [mutant phenotype: PMID 32109384]
- Kcnd3 acts causally upstream of or within cell communication involved in cardiac conduction (occurs in cardiac muscle cell) [mutant phenotype: PMID 32109384]
- Kcnd3 acts causally upstream of or within potassium ion export across plasma membrane (occurs in cardiac muscle cell) [mutant phenotype: PMID 32109384]
- Kcnd3 acts causally upstream of or within regulation of heart rate by cardiac conduction (occurs in cardiac muscle cell) [mutant phenotype: PMID 32109384]
- Kcnd3 has protein binding; input Kcnab1; occurs in heart ventricle [physical interaction: PMID 15662035]
- Kcnd3 has voltage-gated potassium channel activity involved in cardiac muscle cell action potential repolarization; occurs in cardiac muscle cell [mutant phenotype: PMID 32109384]
Other statements:
- Kcnd3 (located in membrane (part of regular ventricular cardiac myocyte)) [direct assay: PMID 18603586]